Pathway: L-lysine biosynthesis via DAP pathway
Organism: Ehrlichia ruminantium (strain Gardel)

Class: Amino-acid biosynthesis

Sub-pathway: (S)-tetrahydrodipicolinate from L-aspartate
Step 4 of 4: 4-hydroxy-tetrahydrodipicolinate reductase, gene dapB (ERGA_CDS_05970), UniProt Q5FFT0, EC 1.17.1.8
  (S)-2,3,4,5-tetrahydrodipicolinate + NAD(+) + H2O = (2S,4S)-4-hydroxy-2,3,4,5-tetrahydrodipicolinate + NADH + H(+) [RHEA:35323]
  (S)-2,3,4,5-tetrahydrodipicolinate + NADP(+) + H2O = (2S,4S)-4-hydroxy-2,3,4,5-tetrahydrodipicolinate + NADPH + H(+) [RHEA:35331]
  Location: Cytoplasm
  Function: Catalyzes the conversion of 4-hydroxy-tetrahydrodipicolinate (HTPA) to tetrahydrodipicolinate.
  Evidence for the pathway: by sequence model

Sub-pathway: LL-2,6-diaminopimelate from (S)-tetrahydrodipicolinate (succinylase route)
Step 1 of 3: 2,3,4,5-tetrahydropyridine-2,6-dicarboxylate N-succinyltransferase, gene dapD (ERGA_CDS_00270), UniProt Q5FF20, EC 2.3.1.117
  (S)-2,3,4,5-tetrahydrodipicolinate + succinyl-CoA + H2O = (S)-2-succinylamino-6-oxoheptanedioate + CoA [RHEA:17325]
  Location: Cytoplasm
  Evidence for the pathway: by sequence model
Step 3 of 3: Succinyl-diaminopimelate desuccinylase, gene dapE (ERGA_CDS_00870), UniProt Q5FFA0, EC 3.5.1.18
  N-succinyl-(2S,6S)-2,6-diaminopimelate + H2O = (2S,6S)-2,6-diaminopimelate + succinate [RHEA:22608]
  Cofactors: Zn(2+), Co(2+)
  Evidence for the pathway: by sequence model
